Comparative Analysis of Extra-Embryonic Endoderm Cell Lines
A Comparative Analysis of Extra-Embryonic Endoderm Cell Lines. Kemar Brown, et al. PLoS One. 2010;5(8):e12016. PMC2919048, F7

Diagram of TGFbeta signaling pathways from the Kyoto Encyclopedia of Genes and Genomes , , showing pathway components that are considered to be present based on a p-value of detection <0.01. Factors indicated in blue are present in all of the ExEn cell lines. Factors present in green are present in a subset of the cell lines (the particular cell lines are indicated by letters adjacent to the box indicating the factor).

Candidate Homo sapiens genes, from OCR of the figure and alias matching: SMAD5, SMAD1, IFNG, RBX1, SKP1, THBS1, SMURF2, SMURF1, LTBP1, TGFBR1, SP1, TUB, DAXX, ROCK2, RHOA, FST, PITX2, NODAL
Candidate Mus musculus genes, from OCR of the figure and alias matching: Smad5, Smad1, Smad4, ras, Ifng, Smad7, Smad6, Rbx1, Skp1, Thbs1, Smurf2, Smurf1, Tgfbr1, Tgfbr2, Smad2, Smad3, Sp1, Tub, Daxx, Rock2, Rhoa, Actr2, Fst, Pitx2, Nodal
